MNXR181217: alcohol dehydrogenase [NAD(P)+]

Reaction: NADH (MNXM10) + Phellandral (MNXM74856) = (1R,5S)-carveol (MNXM1371223) + NAD(+) (MNXM8)
Not balanced or not checked.
Compounds:
- NADH (MNXM10; chebi:57945), C21H27N7O14P2, charge -2, SMILES NC(=O)C1=CN([C@@H]2O[C@H](COP(=O)([O-])OP(=O)([O-])OC[C@H]3O[C@@H](N4C=NC5=C4N=CN=C5N)[C@H](O)[C@@H]3O)[C@@H](O)[C@H]2O)C=CC1
- Phellandral (MNXM74856; chebi:167401), C10H16O, charge 0, SMILES CC(C)C1CC=C(C=O)CC1
- (1R,5S)-carveol (MNXM1371223; chebi:15388), C10H16O, charge 0, SMILES C=C(C)[C@H]1CC=C(C)[C@H](O)C1
- NAD(+) (MNXM8; chebi:57540), C21H26N7O14P2, charge -1, SMILES NC(=O)C1=CC=C[N+]([C@@H]2O[C@H](COP(=O)([O-])OP(=O)([O-])OC[C@H]3O[C@@H](N4C=NC5=C4N=CN=C5N)[C@H](O)[C@@H]3O)[C@@H](O)[C@H]2O)=C1
EC numbers: 1.1.1.71 (alcohol dehydrogenase [NAD(P)(+)])

The same reaction in each source database:
- ModelSEED rxn35881 (alcohol dehydrogenase [NAD(P)+]; ALCOHOL-DEHYDROGENASE-NADP+-RXN.c.metaexp.CPD-12467_CPD-260_NAD_NADH; alcohol dehydrogenase [NAD(P)]; alcohol:NAD(P)+ oxidoreductase; aldehyde reductase (NADPH/NADH); retinal reductase): NAD + H+ + (+)-trans-Carveol = NADH + 4-isopropylcyclohexenecarbaldehyde
